Text mining of the figure suggests these Homo sapiens genes: CD4, CXCR4, ITK, RHOA, HDAC6
Text mining of the figure suggests these Mus musculus genes: Cd4, Cxcr4, Itk, Rhoa, ras, Hdac6, Tiam1

Caption: Proposed signaling pathway to the actin cytoskeleton during HIV-1 entry in T lymphocytes. (a) Mature free virions (step 1) are initially captured by unspecific binding to glycoproteins covering the target cell such as glycosaminoglycans (GAG, step 2) or cell surface molecules such as LFA-1 or DC-SIGN (step 3). Subsequent specific binding of gp120 to CD4 initiates signaling to moesin, Arp2/3 and filaminA (step 4), resulting in entry receptor clustering (step 5). This allows gp120 to engage chemokine entry coreceptors to initiate receptor signaling, whose downstream effects include activation of cofilin (step 6). Active cofilin and Arp2/3 locally loosen the cortical actin cytoskeleton and provide motility (steps 7 and 8), to facilitate release of the viral core into the cytoplasm and transport through the cortical actin, respectively (steps 9 and 10). (b) Schematic representation of the current understanding of signaling cascades induced by gp120 through binding to CD4 (left panel) and CXCR4/CCR5 (right panel) during HIV-1 entry. Note that these pathways may be distinct in HIV-1 target cells such as macrophages that lack expression of T cell specific factors such as Lck.
Paper: How HIV Takes Advantage of the Cytoskeleton in Entry and Replication. Bettina Stolp, et al. Viruses. 2011 Apr;3(4):293-311. PMC3185699, F1
Pathway figure: Proposed signaling pathway to the actin cytoskeleton during HIV-1 entry in T lymphocytes
